Organism: Legionella pneumophila (strain Lens)

Member: Elongation factor P, gene efp (lpl0340), UniProt Q5WZP1
  Location: Cytoplasm
  Function: Involved in peptide bond synthesis. Alleviates ribosome stalling that occurs when 3 or more consecutive Pro residues or the sequence PPG is present in a protein, possibly by augmenting the peptidyl transferase activity of the ribosome. Modification of Lys-34 is required for alleviation.
  Evidence for the pathway: by sequence model

Pathway: polypeptide chain elongation (protein biosynthesis) in Legionella pneumophila (strain Lens).
